(1R,2R)-2-amino-1-(4-aminophenyl)propane-1,3-diol (cpd47948) in ModelSEED biochemistry

formula C9H15N2O2, charge 1, mass 183.23; SMILES Nc1ccc([C@@H](O)[C@H]([NH3+])CO)cc1; InChIKey HOSHJSFGXZIFCZ-RKDXNWHRSA-O

MetaCyc CPD-21795

Formed in:
- 2 H+ + 2 NADH-P-OR-NOP + O-(S-(2R)-2-(4-aminophenyl)-L-serylpantetheine-4'-phosphoryl)serine residue <=> 2 NAD-P-OR-NOP + (1R,2R)-2-amino-1-(4-aminophenyl)propane-1,3-diol + a holo-[CmlP-peptidyl-carrier protein] (rxn57437)
Consumed in:
- dichloroacetyl-[acp] + (1R,2R)-2-amino-1-(4-aminophenyl)propane-1,3-diol <=> ACP + alpha-N-dichloroacetyl-p-aminophenylserinol (rxn57724)